Arabidopsis thaliana: enzymatic reactions outside pathways, EC 1.16

Source: AraCyc

Reactions:
- L-ascorbate [in] + Fe3+ [out] => monodehydroascorbate radical [in] + Fe2+ [out] (EC 1.16.5.1; RXN-15598)
   enzyme: ascorbate ferrireductase (transmembrane), encoded by AT5G38630.1, AT1G26100.1, AT1G14730.1, AT4G25570.2; evidence: computational
- 4 Fe2+ + 4 H+ + oxygen => 4 Fe3+ + 2 H2O (EC 1.16.3.1; RXN0-1483)
   enzyme: ferroxidase<p, encoded by AT2G40300.1, AT3G56090.1, AT4G03240.1, AT5G01600.1, AT3G11050.1; evidence: computational
   enzyme: ferroxidase, encoded by AT3G61010.1; evidence: computational
